ModelSEED biochemistry: EC 2.5.1 (part 4 of 5)

529 reactions.

O3-Acetyl-L-serine acetate-lyase (adding hydrogen sulfide) (rxn02571): O-Acetyl-L-serine + Selenide => Acetate + Selenocysteine. EC 2.5.1.47; KEGG R03601; MetaCyc RXN-12726
O3-acetyl-L-serine:thiosulfate 2-amino-2-carboxyethyltransferase (reducing, L-cysteine-forming) (rxn05733): H2S2O3 + O-Acetyl-L-serine + trdrd <=> Acetate + H+ + Sulfite + L-Cysteine + trdox. EC 2.5.1.47, 2.5.1.49; KEGG R04859; BiGG AHSERL4; also called O3-Acetyl-L-serine acetate-lyase (adding hydrogen sulfide); O3-acetyl-L-serine acetate-lyase (thiosulfate-reducing, L-cysteine-forming); cysteine synthase (Thiosulfate)
O-acetyl-L-serine sulfhydrylase (rxn19041): H2S + O-Acetyl-L-serine => Acetate + L-Cysteine. EC 2.5.1.47, 2.5.1.65; KEGG R00897; MetaCyc ACSERLY-RXN; BiGG CYSS, CYSSr, YGR012W; Rhea 14829, 14830, 14831, 14832; also called 3-O-acetyl-L-serine:hydrogen-sulfide 2-amino-2-carboxyethyltransferase; Cysteine synthase; O-acetyl-L-serine sulfohydrolase; O-acetylserine (thiol)-lyase; obsolete duplicate of rxn00649, rxn19042, rxn32343
O-acetyl-L-serine sulfhydrylase (rxn19042): H2S + O-Acetyl-L-serine => Acetate + L-Cysteine. EC 2.5.1.47, 2.5.1.65; KEGG R00897; MetaCyc ACSERLY-RXN; BiGG CYSS, CYSSr, YGR012W; Rhea 14829, 14830, 14831, 14832; also called 3-O-acetyl-L-serine:hydrogen-sulfide 2-amino-2-carboxyethyltransferase; Cysteine synthase; O-acetyl-L-serine sulfohydrolase; O-acetylserine (thiol)-lyase; obsolete duplicate of rxn00649, rxn19041, rxn32343
RXN-12726.c (rxn23132): O-Acetyl-L-serine + Selenide => Acetate + Selenocysteine. EC 2.5.1.47; KEGG R03601; MetaCyc RXN-12726; also called O3-Acetyl-L-serine acetate-lyase (adding hydrogen sulfide); obsolete duplicate of rxn02571, rxn35479, rxn35480
Cysteine synthase (rxn32343): H2S + O-Acetyl-L-serine => Acetate + L-Cysteine. EC 2.5.1.47, 2.5.1.65; KEGG R00897; MetaCyc ACSERLY-RXN; BiGG CYSS, CYSSr, YGR012W; Rhea 14829, 14830, 14831, 14832; also called 3-O-acetyl-L-serine:hydrogen-sulfide 2-amino-2-carboxyethyltransferase; O-acetyl-L-serine sulfhydrylase; O-acetyl-L-serine sulfohydrolase; O-acetylserine (thiol)-lyase; obsolete duplicate of rxn00649, rxn19041, rxn19042
O3-Acetyl-L-serine acetate-lyase (adding hydrogen sulfide) (rxn33233): H2S2O3 + O-Acetyl-L-serine + trdrd <=> Acetate + H+ + Sulfite + L-Cysteine + trdox. EC 2.5.1.47, 2.5.1.49; KEGG R04859; BiGG AHSERL4; also called O3-acetyl-L-serine acetate-lyase (thiosulfate-reducing, L-cysteine-forming); O3-acetyl-L-serine:thiosulfate 2-amino-2-carboxyethyltransferase (reducing, L-cysteine-forming); cysteine synthase (Thiosulfate); obsolete duplicate of rxn05733, rxn33240, rxn33241
O3-Acetyl-L-serine acetate-lyase (adding hydrogen sulfide) (rxn33240): H2S2O3 + O-Acetyl-L-serine + trdrd <=> Acetate + H+ + Sulfite + L-Cysteine + trdox. EC 2.5.1.47, 2.5.1.49; KEGG R04859; BiGG AHSERL4; also called O3-acetyl-L-serine acetate-lyase (thiosulfate-reducing, L-cysteine-forming); O3-acetyl-L-serine:thiosulfate 2-amino-2-carboxyethyltransferase (reducing, L-cysteine-forming); cysteine synthase (Thiosulfate); obsolete duplicate of rxn05733, rxn33233, rxn33241
O3-Acetyl-L-serine acetate-lyase (adding hydrogen sulfide) (rxn33241): H2S2O3 + O-Acetyl-L-serine + trdrd <=> Acetate + H+ + Sulfite + L-Cysteine + trdox. EC 2.5.1.47, 2.5.1.49; KEGG R04859; BiGG AHSERL4; also called O3-acetyl-L-serine acetate-lyase (thiosulfate-reducing, L-cysteine-forming); O3-acetyl-L-serine:thiosulfate 2-amino-2-carboxyethyltransferase (reducing, L-cysteine-forming); cysteine synthase (Thiosulfate); obsolete duplicate of rxn05733, rxn33233, rxn33240
Cysteine Synthase (rxn33959): H2S + O-Acetyl-L-serine => Acetate + Cysteine. EC 2.5.1.47
O3-Acetyl-L-serine acetate-lyase (adding hydrogen sulfide), chloroplast (rxn35479): O-Acetyl-L-serine + Selenide => Acetate + Selenocysteine. EC 2.5.1.47; KEGG R03601; MetaCyc RXN-12726; also called O3-Acetyl-L-serine acetate-lyase (adding hydrogen sulfide); obsolete duplicate of rxn02571, rxn23132, rxn35480
O3-Acetyl-L-serine acetate-lyase (adding hydrogen sulfide), mitochondria (rxn35480): O-Acetyl-L-serine + Selenide => Acetate + Selenocysteine. EC 2.5.1.47; KEGG R03601; MetaCyc RXN-12726; also called O3-Acetyl-L-serine acetate-lyase (adding hydrogen sulfide); obsolete duplicate of rxn02571, rxn23132, rxn35479
O-Succinyl-L-homoserine succinate-lyase (deaminating; 2-oxobutanoate-forming) (rxn00740): H2O + O-Succinyl-L-homoserine => NH3 + Succinate + H+ + 2-Oxobutyrate. EC 2.5.1.48, 4.3.1.-; KEGG R00999; MetaCyc METBALT-RXN; BiGG SHSL4, SHSL4r, YML082W; also called O-Succinyl-L-homoserine succinate-lyase (adding cysteine); O-Succinyl-L-homoserine succinate-lyase (deaminating; 2-oxobutanoate-forming); O-Succinyl-L-homoserine succinate-lyase (deaminating;2-oxobutanoate-forming)
R02508 (rxn01816): L-Cysteine + O-Succinyl-L-homoserine => Succinate + H+ + Cystathionine. EC 2.5.1.48; KEGG R02508; BiGG SHSL1r; also called O-Succinyl-L-homoserine succinate-lyase (adding cysteine); O-succinylhomoserine (thiol)-lyase; O-succinylhomoserine lyase reversible; O-succinylhomoserinelyasereversible
O-Acetyl-L-homoserine succinate-lyase (adding cysteine) (rxn02302): L-Cysteine + O-Acetyl-L-homoserine => Acetate + H+ + Cystathionine. EC 2.5.1.48; KEGG R03217; MetaCyc RXN-721; BiGG METB1, METB1r, SHSL5; also called metb1; metb1-rev; o-acylhomoserine sulfhydrylase
O-Acetylhomoserine succinate-lyase (adding cysteine) (rxn03382): Selenocysteine + O-Acetylhomoserine <=> Acetate + H+ + Selenocystathionine. EC 2.5.1.48; KEGG R04945
O4-succinyl-L-homoserine:L-selenocysteine Se-(3-amino-3-carboxypropyl)transferase (rxn03383): Selenocysteine + O-Succinylhomoserine <=> Succinate + H+ + Selenocystathionine. EC 2.5.1.48; KEGG R04946; also called O-succinyl-L-homoserine succinate-lyase (adding selenocysteine)
O-phosphorylhomoserine:selenocysteine Se-(3-amino-3-carboxypropyl)transferase (rxn06820): Selenocysteine + O-Phosphorylhomoserine <=> Phosphate + Selenocystathionine. EC 2.5.1.48; KEGG R04944; also called O-phosphorylhomoserine phosphate-lyase (adding selenocysteine); cystathionine gamma-synthase, O-succinylhomoserine (Thiol)-lyase (CGS)
O-Succinyl-L-homoserine succinate-lyase (adding cysteine) (rxn15395): L-Cysteine + O-Succinyl-L-homoserine => Succinate + H+ + L-Cystathionine. EC 2.5.1.48, 4.2.99.9; KEGG R03260; MetaCyc O-SUCCHOMOSERLYASE-RXN; BiGG SHSL1; Rhea 20397, 20398, 20399, 20400; also called 4-O-succinyl-L-homoserine:L-cysteine S-(3-amino-3-carboxypropyl)transferase; Cystathionine gamma-synthase; O-succinylhomoserine (thiol)-lyase; O-succinylhomoserine lyase (L-cysteine)
METBALT-RXN.d (rxn27994): H2O + O-Succinyl-L-homoserine => NH3 + Succinate + H+ + 2-Oxobutyrate. EC 2.5.1.48, 4.3.1.-; KEGG R00999; MetaCyc METBALT-RXN; BiGG SHSL4, SHSL4r, YML082W; also called O-Succinyl-L-homoserine succinate-lyase (adding cysteine); O-Succinyl-L-homoserine succinate-lyase (deaminating; 2-oxobutanoate-forming); O-Succinyl-L-homoserine succinate-lyase (deaminating;2-oxobutanoate-forming); obsolete duplicate of rxn00740, rxn30320, rxn34665
O-succinylhomoserine (thiol)-lyase (rxn28045): L-Cysteine + O-Succinyl-L-homoserine => Succinate + H+ + L-Cystathionine. EC 2.5.1.48, 4.2.99.9; KEGG R03260; MetaCyc O-SUCCHOMOSERLYASE-RXN; BiGG SHSL1; Rhea 20397, 20398, 20399, 20400; also called 4-O-succinyl-L-homoserine:L-cysteine S-(3-amino-3-carboxypropyl)transferase; Cystathionine gamma-synthase; O-Succinyl-L-homoserine succinate-lyase (adding cysteine); O-succinyl-L-homoserine succinate-lyase (adding cysteine); obsolete duplicate of rxn15395
O-Succinyl-L-homoserine succinate-lyase (adding cysteine) (rxn30320): H2O + O-Succinyl-L-homoserine => NH3 + Succinate + H+ + 2-Oxobutyrate. EC 2.5.1.48, 4.3.1.-; KEGG R00999; MetaCyc METBALT-RXN; BiGG SHSL4, SHSL4r, YML082W; also called O-Succinyl-L-homoserine succinate-lyase (deaminating; 2-oxobutanoate-forming); O-Succinyl-L-homoserine succinate-lyase (deaminating;2-oxobutanoate-forming); O-succinylhomoserine (thiol)-lyase; obsolete duplicate of rxn00740, rxn27994, rxn34665
cystathionine gamma-synthase, chloroplast / O-succinylhomoserine (Thiol)-lyase (CGS) (rxn31264): Selenocysteine + O-Phosphorylhomoserine <=> Phosphate + Selenocystathionine. EC 2.5.1.48; KEGG R04944; also called O-phosphorylhomoserine phosphate-lyase (adding selenocysteine); O-phosphorylhomoserine:selenocysteine Se-(3-amino-3-carboxypropyl)transferase; cystathionine gamma-synthase, O-succinylhomoserine (Thiol)-lyase (CGS); obsolete duplicate of rxn06820
cystathionine gamma-synthase, chloroplast / O-succinylhomoserine (Thiol)-lyase (CGS) (rxn31686): Selenocysteine + C05700 <=> Acetate + Selenocystathionine. EC 2.5.1.48; also called cystathionine gamma-synthase, O-succinylhomoserine (Thiol)-lyase (CGS); not balanced as written (CPDFORMERROR)
cystathionine gamma-synthase, chloroplast / O-succinylhomoserine (Thiol)-lyase (CGS) (rxn31687): Selenocysteine + C05701 <=> Succinate + Selenocystathionine. EC 2.5.1.48; also called cystathionine gamma-synthase, O-succinylhomoserine (Thiol)-lyase (CGS); not balanced as written (CPDFORMERROR)
O-succinylhomoserine (thiol)-lyase (rxn32907): L-Cysteine + O-Succinyl-L-homoserine => Succinate + H+ + Cystathionine. EC 2.5.1.48; KEGG R02508; BiGG SHSL1r; also called O-Succinyl-L-homoserine succinate-lyase (adding cysteine); O-succinylhomoserine lyase reversible; O-succinylhomoserinelyasereversible; obsolete duplicate of rxn01816
O-Acetyl-L-homoserine succinate-lyase (adding cysteine) (rxn33298): L-Cysteine + O-Acetyl-L-homoserine => Acetate + H+ + Cystathionine. EC 2.5.1.48; KEGG R03217; MetaCyc RXN-721; BiGG METB1, METB1r, SHSL5; also called metb1; metb1-rev; o-acylhomoserine sulfhydrylase; obsolete duplicate of rxn02302
O-Succinyl-L-homoserine succinate-lyase (deaminating;2-oxobutanoate-forming) (rxn34665): H2O + O-Succinyl-L-homoserine => NH3 + Succinate + H+ + 2-Oxobutyrate. EC 2.5.1.48, 4.3.1.-; KEGG R00999; MetaCyc METBALT-RXN; BiGG SHSL4, SHSL4r, YML082W; also called O-Succinyl-L-homoserine succinate-lyase (adding cysteine); O-Succinyl-L-homoserine succinate-lyase (deaminating; 2-oxobutanoate-forming); O-succinylhomoserine (thiol)-lyase; obsolete duplicate of rxn00740, rxn27994, rxn30320
O-acetyl-L-homoserine:methanethiol 3-amino-3-carboxypropyltransferase (rxn00453): MTTL + O-Acetyl-L-homoserine => Acetate + L-Methionine + H+. EC 2.5.1.49, 4.2.99.10; KEGG R00651; MetaCyc O-ACETYLHOMOSERINE-THIOL-LYASE-RXN; BiGG AHSERL, MET17_1; Rhea 10048, 10049, 10050, 10051; also called O-Acetyl-L-homoserine acetate-lyase (adding methanethiol); O-acetyl-L-homoserine acetate-lyase (adding methanethiol); O-acetyl-L-homoserine sulfhydrolase; O-acetyl-L-homoserine:methanethiol
O-acetyl-L-homoserine:hydrogen sulfide S-(3-amino-3-carboxypropyl)transferase (rxn00952): H2S + O-Acetyl-L-homoserine => Acetate + Homocysteine. EC 2.5.1.49, 4.2.99.10; KEGG R01287; MetaCyc ACETYLHOMOSER-CYS-RXN; BiGG AHSERL2, MET17_2, MET17_3, METACH; Rhea 27822, 27823, 27824, 27825; also called O-acetyl-L-homoserine acetate-lyase (adding hydrogen sulfide); O-acetylhomoserine (thiol)-lyase; O-acetylhomoserine-thiol-lyase; o-acetylhomoserine sulfhydrolase
O-acetyl-L-homoserine:methanethiol (rxn32345): MTTL + O-Acetyl-L-homoserine => Acetate + L-Methionine + H+. EC 2.5.1.49, 4.2.99.10; KEGG R00651; MetaCyc O-ACETYLHOMOSERINE-THIOL-LYASE-RXN; BiGG AHSERL, MET17_1; Rhea 10048, 10049, 10050, 10051; also called O-Acetyl-L-homoserine acetate-lyase (adding methanethiol); O-acetyl-L-homoserine acetate-lyase (adding methanethiol); O-acetyl-L-homoserine sulfhydrolase; O-acetyl-L-homoserine:methanethiol 3-amino-3-carboxypropyltransferase; obsolete duplicate of rxn00453
O-Acetylhomoserine Sulfhydrlase (rxn33980): H2S + O-Acetyl-L-homoserine => Acetate + Homocysteine. EC 2.5.1.49
O-acetyl-L-homoserine:hydrogen sulfide S-(3-amino-3-carboxypropyl)transferase (rxn35281): H2S + O-Acetyl-L-homoserine => Acetate + Homocysteine. EC 2.5.1.49, 4.2.99.10; KEGG R01287; MetaCyc ACETYLHOMOSER-CYS-RXN; BiGG AHSERL2, MET17_2, MET17_3, METACH; Rhea 27822, 27823, 27824, 27825; also called O-acetyl-L-homoserine acetate-lyase (adding hydrogen sulfide); O-acetylhomoserine (thiol)-lyase; O-acetylhomoserine-thiol-lyase; o-acetylhomoserine sulfhydrolase; obsolete duplicate of rxn00952
O-Acetyl-L-serine acetate-lyase (adding N6-substituted adenine) (rxn02247): Zeatin + O-Acetyl-L-serine <=> Acetate + H+ + Lupinate. EC 2.5.1.50; KEGG R03133; MetaCyc BETA-9-CYTOKININ-ALANINE-SYNTHASE-RXN; also called 3-O-acetyl-L-serine:zeatin 2-amino-2-carboxyethyltransferase; O3-acetyl-L-serine:zeatin 2-amino-2-carboxyethyltransferase; beta-(9-cytokinin)-alanine synthase; beta-(9-cytokinin)alanine synthase
O3-acetyl-L-serine:pyrazole 1-(2-amino-2-carboxyethyl)transferase (rxn02248): Pyrazole + O-Acetyl-L-serine => Acetate + H+ + beta-Pyrazol-1-ylalanine. EC 2.5.1.51; KEGG R03134; MetaCyc 2.5.1.51-RXN; Rhea 13117, 13118, 13119, 13120; also called 3-O-acetyl-L-serine:pyrazole 1-(2-amino-2-carboxyethyl)transferase; BPA-synthase; O3-acetyl-L-serine acetate-lyase (adding pyrazole); beta-(1-pyrazolyl)alanine synthase
O3-Acetyl-L-serine acetate-lyase (adding 3,4-dihydroxypyridin-1-yl) (rxn02862): O-Acetyl-L-serine + 3,4-Dihydroxypyridine <=> Acetate + H+ + 3-(3,4-Dihydroxypyridin-1-yl)-L-alanine. EC 2.5.1.52; KEGG R04091; Rhea 12693, 12694, 12695, 12696
L-mimosine synthase (rxn24297): O-Acetyl-L-serine + 3,4-Dihydroxypyridine <=> Acetate + H+ + L-Mimosine. EC 2.5.1.52; MetaCyc RXN-7461; also called 3-O-acetyl-L-serine:3,4-dihydroxypyridine 1-(2-amino-2-carboxyethyl)transferase; O3-acetyl-L-serine acetate-lyase (adding 3,4-dihydroxypyridin-1-yl); O3-acetyl-L-serine:3,4-dihydroxypyridine 1-(2-amino-2-carboxyethyl)transferase
O3-acetyl-L-serine:uracil 1-(2-amino-2-carboxyethyl)transferase (rxn02245): Uracil + O-Acetyl-L-serine <=> Acetate + H+ + Willardiine. EC 2.5.1.53; KEGG R03131; MetaCyc URACILYLALANINE-SYNTHASE-RXN; Rhea 11496, 11497, 11498, 11499; also called 3-O-acetyl-L-serine:uracil 1-(2-amino-2-carboxyethyl)transferase; O3-acetyl-L-serine acetate-lyase (adding uracil); isowillardiine synthase; uracilylalanine synthase
RXN-7541.c (rxn24304): Uracil + O-Acetyl-L-serine <=> Acetate + H+ + willardiine. EC 2.5.1.53; MetaCyc RXN-7541
RXN-7543.c (rxn24305): Uracil + O-Acetyl-L-serine <=> Acetate + H+ + Isowillardiine. EC 2.5.1.53; MetaCyc RXN-7543
Phosphoenolpyruvate:D-erythrose-4-phosphate C-(1-carboxyvinyl)transferase (phosphate hydrolysing, 2-carboxy-2-oxoethyl-forming) (rxn01332): H2O + Phosphoenolpyruvate + D-Erythrose4-phosphate => Phosphate + DAHP. EC 2.5.1.54, 4.1.2.15; dG'0 -17.0 +/- 0.6 kcal/mol (eQuilibrator); KEGG R01826; MetaCyc DAHPSYN-RXN; BiGG ARO3, ARO4, DAHPS, DDPA, DDPAm; Rhea 14717, 14718, 14719, 14720; also called 2-carboxy-2-oxoethyl-forming); 2-dehydro-3-deoxy-phosphoheptonate aldolase; 2-dehydro-3-deoxyphosphoheptonate aldolase; 2-deoxy-D-arabino-heptulosonate 7-phosphate synthetase
2-deoxy-D-arabino-heptulosonate 7-phosphate synthetase, mitochondrial (rxn30366): H2O + Phosphoenolpyruvate + D-Erythrose4-phosphate => Phosphate + DAHP. EC 2.5.1.54, 4.1.2.15; dG'0 -17.0 +/- 0.6 kcal/mol (eQuilibrator); KEGG R01826; MetaCyc DAHPSYN-RXN; BiGG ARO3, ARO4, DAHPS, DDPA, DDPAm; Rhea 14717, 14718, 14719, 14720; also called 2-carboxy-2-oxoethyl-forming); 2-dehydro-3-deoxy-phosphoheptonate aldolase; 2-dehydro-3-deoxyphosphoheptonate aldolase; 2-deoxy-D-arabino-heptulosonate 7-phosphate synthetase; obsolete duplicate of rxn01332, rxn30649, rxn32105, rxn38069
DAHPSYN-RXN (rxn30649): H2O + Phosphoenolpyruvate + D-Erythrose4-phosphate => Phosphate + DAHP. EC 2.5.1.54, 4.1.2.15; dG'0 -17.0 +/- 0.6 kcal/mol (eQuilibrator); KEGG R01826; MetaCyc DAHPSYN-RXN; BiGG ARO3, ARO4, DAHPS, DDPA, DDPAm; Rhea 14717, 14718, 14719, 14720; also called 2-carboxy-2-oxoethyl-forming); 2-dehydro-3-deoxy-phosphoheptonate aldolase; 2-dehydro-3-deoxyphosphoheptonate aldolase; 2-deoxy-D-arabino-heptulosonate 7-phosphate synthetase; obsolete duplicate of rxn01332, rxn30366, rxn32105, rxn38069
2-dehydro-3-deoxyphosphoheptonate aldolase (rxn32105): H2O + Phosphoenolpyruvate + D-Erythrose4-phosphate => Phosphate + DAHP. EC 2.5.1.54, 4.1.2.15; dG'0 -17.0 +/- 0.6 kcal/mol (eQuilibrator); KEGG R01826; MetaCyc DAHPSYN-RXN; BiGG ARO3, ARO4, DAHPS, DDPA, DDPAm; Rhea 14717, 14718, 14719, 14720; also called 2-carboxy-2-oxoethyl-forming); 2-dehydro-3-deoxy-phosphoheptonate aldolase; 2-deoxy-D-arabino-heptulosonate 7-phosphate synthetase; 2-keto-3-deoxy-D-arabino-heptonic acid 7-phosphate synthetase; obsolete duplicate of rxn01332, rxn30366, rxn30649, rxn38069
DAHPSYN-RXN.n (rxn38069): H2O + Phosphoenolpyruvate + D-Erythrose4-phosphate => Phosphate + DAHP. EC 2.5.1.54, 4.1.2.15; dG'0 -17.0 +/- 0.6 kcal/mol (eQuilibrator); KEGG R01826; MetaCyc DAHPSYN-RXN; BiGG ARO3, ARO4, DAHPS, DDPA, DDPAm; Rhea 14717, 14718, 14719, 14720; also called 2-carboxy-2-oxoethyl-forming); 2-dehydro-3-deoxy-phosphoheptonate aldolase; 2-dehydro-3-deoxyphosphoheptonate aldolase; 2-deoxy-D-arabino-heptulosonate 7-phosphate synthetase; obsolete duplicate of rxn01332, rxn30366, rxn30649, rxn32105
phosphoenolpyruvate:D-arabinose-5-phosphate C-(1-carboxyvinyl)transferase (phosphate-hydrolysing, 2-carboxy-2-oxoethyl-forming) (rxn02331): H2O + Phosphoenolpyruvate + D-Arabinose5-phosphate => Phosphate + 3-Deoxy-D-manno-octulosonate8-phosphate. EC 2.5.1.55, 4.1.2.16; dG'0 -16.8 +/- 0.7 kcal/mol (eQuilibrator); KEGG R03254; MetaCyc KDO-8PSYNTH-RXN; BiGG KDOPS; Rhea 14053, 14054, 14055, 14056; also called 2-Dehydro-3-deoxy-D-octonate-8-phosphate; 2-dehydro-3-deoxy-D-octonate-8-phosphate D-arabinose-5-phosphate-lyase (pyruvate-phosphorylating); 2-dehydro-3-deoxy-phosphooctonate aldolase; 2-dehydro-3-deoxyphosphooctonate aldolase
KDO-8PSYNTH-RXN (rxn30718): H2O + Phosphoenolpyruvate + D-Arabinose5-phosphate => Phosphate + 3-Deoxy-D-manno-octulosonate8-phosphate. EC 2.5.1.55, 4.1.2.16; dG'0 -16.8 +/- 0.7 kcal/mol (eQuilibrator); KEGG R03254; MetaCyc KDO-8PSYNTH-RXN; BiGG KDOPS; Rhea 14053, 14054, 14055, 14056; also called 2-Dehydro-3-deoxy-D-octonate-8-phosphate; 2-dehydro-3-deoxy-D-octonate-8-phosphate D-arabinose-5-phosphate-lyase (pyruvate-phosphorylating); 2-dehydro-3-deoxy-phosphooctonate aldolase; 2-dehydro-3-deoxyphosphooctonate aldolase; obsolete duplicate of rxn02331, rxn32365
KDO-8PSYNTH-RXN.d (rxn32365): H2O + Phosphoenolpyruvate + D-Arabinose5-phosphate => Phosphate + 3-Deoxy-D-manno-octulosonate8-phosphate. EC 2.5.1.55, 4.1.2.16; dG'0 -16.8 +/- 0.7 kcal/mol (eQuilibrator); KEGG R03254; MetaCyc KDO-8PSYNTH-RXN; BiGG KDOPS; Rhea 14053, 14054, 14055, 14056; also called 2-Dehydro-3-deoxy-D-octonate-8-phosphate; 2-dehydro-3-deoxy-D-octonate-8-phosphate D-arabinose-5-phosphate-lyase (pyruvate-phosphorylating); 2-dehydro-3-deoxy-phosphooctonate aldolase; 2-dehydro-3-deoxyphosphooctonate aldolase; obsolete duplicate of rxn02331, rxn30718
unnamed reaction (rxn43138): H2O + Phosphoenolpyruvate + D-arabinofuranose 5-phosphate => Phosphate + 3-Deoxy-D-manno-octulosonate8-phosphate. EC 2.5.1.55; dG'0 -16.9 +/- 0.4 kcal/mol (eQuilibrator); MetaCyc KDO-8PSYNTH-RXN
phosphoenolpyruvate:N-acetyl-D-mannosamine C-(1-carboxyvinyl)transferase (phosphate-hydrolysing, 2-carboxy-2-oxoethyl-forming) (rxn01316): H2O + Phosphoenolpyruvate + N-Acetyl-D-mannosamine => Phosphate + Neu5Ac. EC 2.5.1.56, 4.1.3.19; dG'0 -14.6 +/- 1.6 kcal/mol (dGPredictor); KEGG R01804; BiGG ACNPLYSr; also called N-Acetylneuraminate pyruvate-lyase; N-Acetylneuraminate pyruvate-lyase (pyruvate-phosphorylating)
phosphoenolpyruvate:N-acetyl-D-mannosamine-6-phosphate C-(1-carboxyvinyl)transferase (phosphate-hydrolysing, 2-carboxy-2-oxoethyl-forming) (rxn03064): H2O + Phosphoenolpyruvate + N-Acetylmannosamine 6-phosphate => Phosphate + N-Acetylneuraminate 9-phosphate. EC 2.5.1.56, 2.5.1.57; KEGG R04435; MetaCyc RXN-9988; also called (pyruvate-phosphorylating); N-Acetylneuraminate 9-phosphate pyruvate-lyase; N-acetylneuraminate 9-phosphate pyruvate-lyase (pyruvate-phosphorylating)
phosphoenolpyruvate:N-acetyl-D-mannosamine C-(1-carboxyvinyl)transferase (phosphate-hydrolysing, 2-carboxy-2-oxoethyl-forming) (rxn15254): H2O + Phosphoenolpyruvate + N-Acetyl-D-mannosamine => Phosphate + N-Acetyl-alpha-neuraminate. EC 2.5.1.56; dG'0 -14.9 +/- 0.3 kcal/mol (eQuilibrator); KEGG R01804
phosphoenolpyruvate:N-acetyl-D-mannosamine C-(1-carboxyvinyl)transferase (phosphate-hydrolysing, 2-carboxy-2-oxoethyl-forming) (rxn15255): H2O + Phosphoenolpyruvate + N-Acetyl-D-mannosamine => Phosphate + N-Acetyl-beta-neuraminate. EC 2.5.1.56; dG'0 -14.9 +/- 0.3 kcal/mol (eQuilibrator); KEGG R01804; MetaCyc N-ACETYLNEURAMINATE-SYNTHASE-RXN
N-acetylneuraminate pyruvate-lyase (pyruvate-phosphorylating) (rxn20230): H2O + Phosphoenolpyruvate + N-acetyl-beta-D-mannosamine => Phosphate + Neu5Ac. EC 2.5.1.56; dG'0 -14.3 +/- 0.3 kcal/mol (eQuilibrator); MetaCyc N-ACETYLNEURAMINATE-SYNTHASE-RXN; also called (NANA)condensing enzyme; N-acetylneuraminate synthase; NeuAc synthase; phosphoenolpyruvate:N-acetyl-D-mannosamine C-(1-carboxyvinyl)transferase (phosphate-hydrolysing, 2-carboxy-2-oxoethyl-forming)
phosphoenolpyruvate:N-acyl-D-mannosamine-6-phosphate C-(1-carboxyvinyl)transferase (phosphate-hydrolysing, 2-carboxy-2-oxoethyl-forming) (rxn06239): Phosphate + N-Acylneuraminate 9-phosphate <=> H2O + Phosphoenolpyruvate + N-Acyl-D-mannosamine 6-phosphate. EC 2.5.1.57; KEGG R02769; also called (pyruvate-phosphorylating); N-Acylneuraminate 9-phosphate pyruvate-lyase; N-acylneuraminate 9-phosphate pyruvate-lyase (pyruvate-phosphorylating)
sialic acid 9-phosphate synthetase (rxn18931): H2O + Phosphoenolpyruvate + CPD-841 <=> Phosphate + CPD-624. EC 2.5.1.57; MetaCyc 4.1.3.20-RXN; also called N-acetylneuraminate 9-phosphate lyase; N-acetylneuraminate 9-phosphate sialic acid 9-phosphate synthase; N-acetylneuraminate 9-phosphate synthetase; N-acylneuraminate-9-phosphate pyruvate-lyase (pyruvate-phosphorylating)
farnesyl-diphosphate:protein-cysteine farnesyltransferase (rxn16685): Farnesyldiphosphate + Protein-cysteine <=> PPi + S-Farnesyl protein. EC 2.5.1.58; KEGG R09844
FTase (rxn17646): Farnesyldiphosphate + PROT-CYS <=> PPi + S-FARNESYL-PROTEIN. EC 2.5.1.58; MetaCyc 2.5.1.58-RXN; also called farnesyl-diphosphate:protein-cysteine farnesyltransferase; protein farnesyltransferase
unnamed reaction (rxn43578): Farnesyldiphosphate + CAAX-proteins <=> PPi. EC 2.5.1.58; MetaCyc RXN-17573; not balanced as written (MI:C:-26/H:-38/N:-5/O:-6/R:-5/S:-1)
geranylgeranyl-diphosphate:protein-cysteine geranyltransferase (rxn23872): Geranylgeranyl diphosphate + PROT-CYS <=> PPi + S-GERANYLGERANYL-PROTEIN. EC 2.5.1.59, 2.5.1.60; MetaCyc RXN-3701; also called GGTase-I; GGTaseI; protein geranylgeranyltransferase type I
geranylgeranyl-diphosphate:protein-cysteine geranyltransferase (rxn17647): 2 Geranylgeranyl diphosphate + PROT-CYS <=> 2 PPi + 2 S-GERANYLGERANYL-PROTEIN. EC 2.5.1.60; MetaCyc 2.5.1.60-RXN; also called GGTaseII; Rab geranylgeranyltransferase; RabGGTase; geranylgeranyl-diphosphate,geranylgeranyl-diphosphate:protein-cysteine geranyltransferase; not balanced as written (MI:C:3/H:6/N:1/O:1/R:2/S:1|CI:1)
porphobilinogen:(4-[2-carboxyethyl]-3-[carboxymethyl]pyrrol-2-yl)methyltransferase (hydrolysing) (rxn00060): H2O + 4 Porphobilinogen => 4 NH3 + Hydroxymethylbilane. EC 2.5.1.61, 4.3.1.8; KEGG R00084; MetaCyc OHMETHYLBILANESYN-RXN; BiGG HEM3, HMBS; Rhea 13185, 13186, 13187, 13188; also called (4-[2-carboxyethyl]-3-[carboxymethyl]pyrrol-2-yl)methyltransferase (hydrolysing); HMB-synthase; Porphobilinogen ammonia-lyase (polymerizing); Porphobilinogen deaminase
uroporphyrinogen I synthetase (rxn20490): H2O + 4 Porphobilinogen => 4 NH3 + Hydroxymethylbilane. EC 2.5.1.61, 4.3.1.8; KEGG R00084; MetaCyc OHMETHYLBILANESYN-RXN; BiGG HEM3, HMBS; Rhea 13185, 13186, 13187, 13188; also called (4-[2-carboxyethyl]-3-[carboxymethyl]pyrrol-2-yl)methyltransferase (hydrolysing); HMB-synthase; Porphobilinogen ammonia-lyase (polymerizing); Porphobilinogen deaminase; obsolete duplicate of rxn00060, rxn30032, rxn30743, rxn35409
hydroxymethylbilane synthase (rxn30032): H2O + 4 Porphobilinogen => 4 NH3 + Hydroxymethylbilane. EC 2.5.1.61, 4.3.1.8; KEGG R00084; MetaCyc OHMETHYLBILANESYN-RXN; BiGG HEM3, HMBS; Rhea 13185, 13186, 13187, 13188; also called (4-[2-carboxyethyl]-3-[carboxymethyl]pyrrol-2-yl)methyltransferase (hydrolysing); HMB-synthase; Porphobilinogen ammonia-lyase (polymerizing); Porphobilinogen deaminase; obsolete duplicate of rxn00060, rxn20490, rxn30743, rxn35409
OHMETHYLBILANESYN-RXN (rxn30743): H2O + 4 Porphobilinogen => 4 NH3 + Hydroxymethylbilane. EC 2.5.1.61, 4.3.1.8; KEGG R00084; MetaCyc OHMETHYLBILANESYN-RXN; BiGG HEM3, HMBS; Rhea 13185, 13186, 13187, 13188; also called (4-[2-carboxyethyl]-3-[carboxymethyl]pyrrol-2-yl)methyltransferase (hydrolysing); HMB-synthase; Porphobilinogen ammonia-lyase (polymerizing); Porphobilinogen deaminase; obsolete duplicate of rxn00060, rxn20490, rxn30032, rxn35409
porphobilinogen deaminase (rxn35409): H2O + 4 Porphobilinogen => 4 NH3 + Hydroxymethylbilane. EC 2.5.1.61, 4.3.1.8; KEGG R00084; MetaCyc OHMETHYLBILANESYN-RXN; BiGG HEM3, HMBS; Rhea 13185, 13186, 13187, 13188; also called (4-[2-carboxyethyl]-3-[carboxymethyl]pyrrol-2-yl)methyltransferase (hydrolysing); HMB-synthase; Porphobilinogen ammonia-lyase (polymerizing); hydroxymethylbilane synthase; obsolete duplicate of rxn00060, rxn20490, rxn30032, rxn30743
chlorophyllide-a:phytyl-diphosphate phytyltransferase (rxn04161): 2 H+ + Chlorophyllide + Phytyl diphosphate <=> PPi + Chlorophyll a. EC 2.5.1.62; KEGG R06284; MetaCyc RXN1F-66; also called chlorophyll synthase
RXN1F-66.d (rxn28811): 2 H+ + Chlorophyllide + Phytyl diphosphate <=> PPi + Chlorophyll a. EC 2.5.1.62; KEGG R06284; MetaCyc RXN1F-66; also called chlorophyll synthase; chlorophyllide-a:phytyl-diphosphate phytyltransferase; obsolete duplicate of rxn04161, rxn38543
RXN1F-66.e (rxn38543): 2 H+ + Chlorophyllide + Phytyl diphosphate <=> PPi + Chlorophyll a. EC 2.5.1.62; KEGG R06284; MetaCyc RXN1F-66; also called chlorophyll synthase; chlorophyllide-a:phytyl-diphosphate phytyltransferase; obsolete duplicate of rxn04161, rxn28811
S-adenosyl-L-methionine:fluoride adenosyltransferase (rxn16481): S-Adenosyl-L-methionine + F- <=> L-Methionine + 5'-Deoxy-5'-fluoroadenosine. EC 2.5.1.63; KEGG R09637; MetaCyc 2.5.1.63-RXN; Rhea 16661, 16662, 16663, 16664; also called adenosyl-fluoride synthase; fluorinase
menaquinone biosynthesis protein-related (rxn04675): 2-Oxoglutarate + H+ + Isochorismate => CO2 + Pyruvate + SHCHC. EC 2.5.1.64, 4.1.1.71, 4.1.3.-; also called 2-oxoglutarate decarboxylase / 2-succinyl-6-hydroxy-2,4-cyclohexadiene-1-carboxylate synthase; 2-succinyl-6-hydroxy-2,4-cyclohexadiene-1-carboxylate synthase; isochorismate:2-oxoglutarate:cyclodienyltransferase(decarboxylating,; pyruvate-forming)
menaquinone biosynthesis protein-related (rxn31310): 2-Oxoglutarate + H+ + Isochorismate => CO2 + Pyruvate + (1S,6R)-2-succinyl-6-hydroxy-2,4-cyclohexadiene-1-carboxylate. EC 2.5.1.64
O-phospho-L-serine:hydrogen-sulfide 2-amino-2-carboxyethyltransferase (rxn05035): H+ + H2S + phosphoserine <=> Phosphate + L-Cysteine. EC 2.5.1.65; KEGG R07274; MetaCyc 2.5.1.65-RXN; Rhea 10252, 10253, 10254, 10255; also called 2-amino-2-carboxyethyltransferase; O-phospho-L-serine:hydrogen-sulfide; O-phosphoserine sulfhydrylase; O-phosphoserine(thiol)-lyase
R05465 (rxn03762): L-Arginine + Glyceraldehyde3-phosphate => Phosphate + H+ + L-N2-(2-Carboxyethyl)arginine. EC 2.5.1.66; KEGG R05465; MetaCyc 2.5.1.66-RXN; Rhea 10556, 10557, 10558, 10559; also called CEA synthetase; CEAS; N2-(2-carboxyethyl)arginine synthase; N2-(2-carboxyethyl)arginine synthetase
dimethylallyl-diphosphate:dimethylallyl-diphosphate dimethylallyltransferase (chrysanthemyl-diphosphate-forming) (rxn14286): 2 DMAPP => PPi + Chrysanthemyl diphosphate. EC 2.5.1.67; KEGG R08948; MetaCyc 2.5.1.67-RXN; Rhea 14009, 14010, 14011, 14012; also called CPPase; chrysanthemyl diphosphate synthase; dimethylallyl-diphosphate:dimethylallyl-diphosphatedimethylallyltransferase (chrysanthemyl-diphosphate-forming)
Z-farnesyl diphosphate synthase (rxn14126): Isopentenyldiphosphate + Geranyldiphosphate => PPi + (2Z,6E)-Farnesyl diphosphate. EC 2.5.1.68; KEGG R08528; MetaCyc 2.5.1.68-RXN; Rhea 23300, 23301, 23302, 23303; also called (2Z,6E)-farnesyl diphosphate synthase; (Z)-farnesyl diphosphate synthase; geranyl-diphosphate:isopentenyl-diphosphate geranylcistransferase
dimethylallyl-diphosphate:dimethylallyl-diphosphate dimethylallyltransferase (lavandulyl-diphosphate-forming) (rxn13981): 2 DMAPP => PPi + Lavandulyl diphosphate. EC 2.5.1.69; KEGG R08950; MetaCyc 2.5.1.69-RXN; Rhea 21676, 21677, 21678, 21679; also called FDS-5; dimethylallyl-diphosphate:dimethylallyl-diphosphatedimethylallyltransferase (lavandulyl-diphosphate-forming); lavandulyl diphosphate synthase
dimethylallyl-diphosphate:naringenin 8-dimethylallyltransferase (rxn14264): DMAPP + Naringenin => PPi + Flavaprenin. EC 2.5.1.70; KEGG R08951; MetaCyc 2.5.1.70-RXN; Rhea 15433, 15434, 15435, 15436; also called N8DT; naringenin 8-dimethylallyltransferase
N8DT (rxn17649): DMAPP + Naringenin => PPi + Flavaprenin. EC 2.5.1.70; KEGG R08951; MetaCyc 2.5.1.70-RXN; Rhea 15433, 15434, 15435, 15436; also called dimethylallyl-diphosphate:naringenin 8-dimethylallyltransferase; naringenin 8-dimethylallyltransferase; obsolete duplicate of rxn14264
dimethylallyl-diphosphate:leachianone-G 2''-dimethylallyltransferase (rxn14090): DMAPP + Leachianone G => PPi + Sophoraflavanone G. EC 2.5.1.71; KEGG R08952; MetaCyc 2.5.1.71-RXN; Rhea 10852, 10853, 10854, 10855; also called LG 2''-dimethylallyltransferase; LGDT; leachianone G 2''-dimethylallyltransferase; leachianone-G 2''-dimethylallyltransferase
leachianone-G 2''-dimethylallyltransferase (rxn17650): DMAPP + Leachianone G => PPi + Sophoraflavanone G. EC 2.5.1.71; KEGG R08952; MetaCyc 2.5.1.71-RXN; Rhea 10852, 10853, 10854, 10855; also called LG 2''-dimethylallyltransferase; LGDT; dimethylallyl-diphosphate:leachianone-G 2''-dimethylallyltransferase; leachianone G 2''-dimethylallyltransferase; obsolete duplicate of rxn14090
glycerone phosphate:iminosuccinate alkyltransferase (cyclizing) (rxn02988): Glycerone-phosphate + Iminoaspartate => 2 H2O + Phosphate + H+ + Quinolinate. EC 2.5.1.72; KEGG R04292; MetaCyc QUINOLINATE-SYNTHA-RXN; BiGG QULNS, U100; Rhea 25888, 25889, 25890, 25891; also called NadA; QS; Quinolate synthase; quinolinate synthase
quinolinate synthase (rxn20661): Glycerone-phosphate + Iminoaspartate => 2 H2O + Phosphate + H+ + Quinolinate. EC 2.5.1.72; KEGG R04292; MetaCyc QUINOLINATE-SYNTHA-RXN; BiGG QULNS, U100; Rhea 25888, 25889, 25890, 25891; also called NadA; QS; Quinolate synthase; glycerone phosphate:iminosuccinate alkyltransferase (cyclizing); obsolete duplicate of rxn02988
O-phospho-L-seryl-tRNACys:hydrogen sulfide 2-aminopropanoate transferase (rxn14388): O-Phosphoseryl-tRNA(Cys) + S-donor <=> Phosphate + L-Cysteinyl-tRNA(Cys). EC 2.5.1.73; KEGG R08577; also called O-phosphoseryl-tRNA(Cys):hydrogen-sulfide 2-amino-2-[tRNA(Cys)-carbonyl]ethyltransferase; O-phosphoseryl-tRNA(Cys):hydrogen-sulfide2-amino-2-[tRNA(Cys)-carbonyl]ethyltransferase; not balanced as written (CPDFORMERROR)
O-phospho-L-seryl-tRNACys:hydrogen sulfide 2-aminopropanoate transferase (rxn21078): H+ + H2S + L-SEP-tRNACys <=> Phosphate + Charged-CYS-tRNAs. EC 2.5.1.73; MetaCyc RXN-10719; also called O-phospho-L-seryl-tRNA:Cys-tRNA synthase; Sep-tRNA:Cys-tRNA synthase; SepCysS
all-trans-polyprenyl diphosphate:1,4-dihydroxy-2-naphthoate polyprenyltransferase (rxn06943): 1-4-Dihydroxy-2-naphthoate + Farnesylfarnesylgeraniol <=> CO2 + PPi + 2dmmq7. EC 2.5.1.74; KEGG R05617; not balanced as written (MI:C:-30/H:-49|CI:1)
1,4-dihydroxy-2-naphthoate octaprenyltransferase (rxn08333): H+ + 1-4-Dihydroxy-2-naphthoate + Farnesylfarnesylgeraniol => CO2 + PPi + 2-Demethylmenaquinol 8. EC 2.5.1.74; MetaCyc DMK-RXN; BiGG DHNAOT4; Rhea 30099, 30100, 30101, 30102
DMK-RXN.p (rxn19630): H+ + 1-4-Dihydroxy-2-naphthoate + Farnesylfarnesylgeraniol => CO2 + PPi + 2-Demethylmenaquinol 8. EC 2.5.1.74; MetaCyc DMK-RXN; BiGG DHNAOT4; Rhea 30099, 30100, 30101, 30102; also called 1,4-dihydroxy-2-naphthoate octaprenyltransferase; obsolete duplicate of rxn08333
all-trans-polyprenyl diphosphate:1,4-dihydroxy-2-naphthoate polyprenyltransferase (rxn21342): 1-4-Dihydroxy-2-naphthoate + TRANS-POLYISOPRENYL-PP <=> CO2 + PPi + Demethylmenaquinols. EC 2.5.1.74; MetaCyc RXN-11047; also called 1,4-dihydroxy-2-naphthoate polyprenyltransferase
RXN-9190.c (rxn21343): H+ + 1-4-Dihydroxy-2-naphthoate + all-trans-Heptaprenyl diphosphate => CO2 + PPi + DMKH2-7. EC 2.5.1.74; MetaCyc RXN-9190; Rhea 33211, 33212, 33213, 33214